Hippo-Yap signaling in ocular development and disease.
Hippo-Yap signaling in ocular development and disease. Matthew Lee, et al. Dev Dyn. 2018 Jun;247(6):794-806. PMC5980750, Figure 1

The signaling pathways mediated by protein kinase Hippo (Mst1/2 in mammals), the transcriptional coactivator Yes-associated protein (Yap; HGNC:16262) and transcriptional coactivator with PDZ-binding motif (Taz also known as WWTR1; HGNC:24042) have been recognized as important regulators of cell proliferation and differentiation, organogenesis and tissue regeneration (, ) (). After its functional significance as a major suppressor of tissue growth was first identified in Drosophila melanogaster, Hippo, a downstream signal transducer (Warts) and target (Yorkie) were found to have great structural and functional conservation in mammals (, , , , ). The upstream signals that activate/inhibit this pathway are still not completely understood, but the proposed initiators include mechanical forces, cellular stress, cellular polarity, and cell-cell contact (, , , , , , , ). Upon activation of the Hippo pathway, the serine-threonine kinase cascade involving Mammalian STE20-like protein kinase (Mst1/2 kinases) phosphorylates and activates a second class of kinases, large tumor suppressor kinases (Lats1/2). The Lats1/2 kinases phosphorylate Yap; this phosphorylation sequesters Yap in the cytoplasm, which prevents nuclear translocation and instead signals its proteasomal degradation (, ). Inhibition of the Hippo pathway enables unphosphorylated Yap to translocate to, and be retained in, the nucleus (, ). Within the nucleus, due to its lack of a DNA binding domain, Yap binds to sets of transcription factors. One major family identified is the TEA domain transcription factor [Tead1–4; HGNC: 11714–11717] (, , ). Binding to Tead causes transcription of target genes responsible for cellular proliferation and inhibition of cellular apoptosis, among them cyclins, inhibitors of apoptosis (IAP), and connective tissue growth factor (Ctgf) (, , ). Other transcription factors that interact with Yap/Taz are PPXY-motif containing proteins such as tumor suppressor p73, Smads, and Runx2. PPXY-motif interacts with the WW domain of Yap (, , , ). Additionally, Tbx5, which lacks a WW domain-interacting PPXY-motif, physically interacts with transcription coactivator Taz via multiple domains, including its carboxyl-terminal sequence (). The Hippo-Yap pathway, which we define in this review as Mst1/2-Lats1/2 signaling influencing Yap, also interacts with numerous other pathways, including Wnt, Bmp, Tgfβ, Shh, and Notch (, , , , , , , , , , , ). The diversity of these pathways highlights the impact of Yap on multiple biological processes and the complexity of its regulatory pathways. Because the role of the Hippo-Yap signaling pathway during development has been particularly well studied during embryogenesis of the mouse eye, we will briefly highlight the complex processes that occur during embryogenesis of mouse ocular tissues. Ocular development is a complex process that depends on various signaling pathways. The Hippo-Yap signaling pathway affects multiple stages of embryonic eye formation.

Candidate Homo sapiens genes, from OCR of the figure and alias matching: MST1, LATS1, PATJ, AMOT, RUNX1, RUNX2
